Hypothetical targets and plausible drugs of coronavirus infection caused by SARS‐CoV‐2
Hypothetical targets and plausible drugs of coronavirus infection caused by SARS‐CoV‐2. Faezeh Almasi, et al. Transbound Emerg Dis. 2020 Aug 3 ;68(2):318-332. PMC7405402, F2

Cell cycle of SARS‐CoV‐2 in the host cells. The virus goes into the target cells via direct membrane fusion (a) or a clathrin‐mediated endosomal pathway (b). Binding of the surface unit of the S protein (S1) to angiotensin‐converting enzyme 2 (ACE2) facilitates the viral attachment. Viral fusion is primed by TMPRSS2, and the active spike protein of SARS‐CoV‐2 acquires an RGD motif (in itsS1 domain) known to bind integrins. The attachment to integrin may play an auxiliary role in ACE2 binding, like simplifying endocytosis by signalling through the integrin. RGD is not found in other coronaviruses. The viral RNA is unveiled by the effect of endosomal cathepsins at low pH. Following, the replicase gene of the viral genome is translated into large polyproteins which are cleaved by the proteases to yield 16 non‐structural proteins (nsps). In consequence of replication, transcription and translation, assembly of nucleocapsids with RNA and N proteins is occurred in the cytoplasm, followed by budding into golgi intermediate compartment. Then, the enveloped virus is exocytosed. Plausible drugs inhibiting each step of the cycle are indicated in light blue boxes

Text mining of the figure suggests these Homo sapiens genes: ACE2, TMPRSS2, PRAME, PPIA, GAL, NPS
Text mining of the figure suggests these Mus musculus genes: Ace2, Tmprss2, Ppia, Gal, Nps, ap
